MNXR118777: reaction in the MetaNetX namespace

Reaction: (20S)-ginsenoside Rg1 (MNXM105363) + D-xylose (MNXM169454) = ginsenoside R1 (MNXM739208) + H2O (WATER)
Mass and charge balanced.
Compounds:
- (20S)-ginsenoside Rg1 (MNXM105363; chebi:67987), C42H72O14, charge 0, SMILES CC(C)=CCC[C@](C)(O[C@@H]1O[C@H](CO)[C@@H](O)[C@H](O)[C@H]1O)[C@H]1CC[C@]2(C)[C@@H]1[C@H](O)C[C@@H]1[C@@]3(C)CC[C@H](O)C(C)(C)[C@@H]3[C@@H](O[C@@H]3O[C@H](CO)[C@@H](O)[C@H](O)[C@H]3O)C[C@]12C
- D-xylose (MNXM169454; chebi:53455), C5H10O5, charge 0, SMILES OC1OC[C@@H](O)[C@H](O)[C@H]1O
- ginsenoside R1 (MNXM739208; metacycM:CPD-15443), C47H80O18, charge 0, SMILES CC(C)=CCC[C@](C)(O[C@@H]1O[C@H](CO)[C@@H](O)[C@H](O)[C@H]1O)[C@H]1CC[C@]2(C)[C@@H]1[C@H](O)C[C@@H]1[C@@]3(C)CC[C@H](O)C(C)(C)[C@@H]3[C@@H](O[C@@H]3O[C@H](CO)[C@@H](O)[C@H](O)[C@H]3O[C@H]3OC[C@@H](O)[C@H](O)[C@H]3O)C[C@]12C
- H2O (WATER; mnx:WATER), H2O, charge 0, SMILES [H]O[H]

The same reaction in each source database:
- MetaCyc RXN-14581: ginsenoside R1 + H2O = ginsenoside Rg1 + D-xylopyranose
- ModelSEED rxn45812: H2O + ginsenoside R1 = Xylose + Sanchinoside C1
